Causal activity model. Organism: Saccharomyces cerevisiae S288C.

1. 3'-5' DNA helicase activity, enabled by SGS1 [direct assay: PMID 9545297]
   occurs in: nucleolus [PMID 9271578]
   part of: obsolete G-quadruplex DNA unwinding [PMID 10198430]

Gene products: SGS1

Model: SGS1 Scer is a 3'-5' DNA helicase involved in G4-DNA unwinding